Leptin receptor
Homo sapiens, CORUM

Synonyms: LEPR homooligomer; LEPR homodimer
Functions: cytokine activity; leptin-mediated signaling pathway
Cell line: COS-7 cells
Purification: coimmunoprecipitation
Reference: PMID 9038364

Subunits (1):
- LEPR (leptin receptor): Leptin receptor; 2 copies
